# L-Serine <=> Aminomalonyl-[acp]
KEGG reaction R13249

## Equation
L-Serine <=> Aminomalonyl-[acp]

## Compounds
- L-Serine (C00065, C3H7NO3)
- Aminomalonyl-[acp] (C18618, C3H4NO3SR)

## Pathways
- Nonribosomal peptide structures (map01054)

## Orthologs
- colibactin biosynthesis acyl carrier protein (clbE, K26566)
- colibactin biosynthesis 3-hydroxyacyl-CoA dehydrogenase (clbD, K26567)
- colibactin biosynthesis acyl-CoA dehydrogenase (clbF, K26568)
- colibactin biosynthesis malonyl-CoA transacylase (clbG, K26569)

## Comment
- multi-step reaction
- incomplete reaction

## References
- Trautman EP et al. Domain-Targeted Metabolomics Delineates the Heterocycle Assembly Steps of  Colibactin Biosynthesis. J Am Chem Soc 139:4195-4201 (2017) PMID:28240912
